Pathway: 7,8-dihydroneopterin triphosphate biosynthesis
Organism: Streptococcus pyogenes serotype M3 (strain ATCC BAA-595 / MGAS315)

Class: Cofactor biosynthesis

Sub-pathway: 7,8-dihydroneopterin triphosphate from GTP
Step 1 of 1: GTP cyclohydrolase 1, gene folE (SpyM3_0759), UniProt P0DB30, EC 3.5.4.16
  GTP + H2O = 7,8-dihydroneopterin 3'-triphosphate + formate + H(+) [RHEA:17473]
  Evidence for the pathway: by sequence model
